Possible role of Naa10 in cellular hypoxia
The biological functions of Naa10 — From amino-terminal acetylation to human disease. Max J. Dörfel, et al. Gene. ;567(2):103-131. PMC4461483, F4

Possible role of Naa10 in cellular hypoxia. Under normoxic conditions, HIF1α is hydroxylated by PHD proteins on prolines, leading to the subsequent ubiquitination by pVHL and rapid proteasomal degradation of HIF1α. Furthermore, hydroxylation of Asn903 by FIH disrupts binding of HIF1α to its transcriptional co-activators p300/CBP, and hence the transcriptional activity of the HIF-1α. Many reports have shown a direct interaction of Naa10 with HIF-1α, suggesting a link in this pathway. Naa10 might either directly or indirectly stimulate HIF1α lysine acetylation, thereby destabilizing HIF1α, possibly through promoting its interaction with pVHL and PHDs. MTA1 counteracts the action of Naa10 by recruiting HDAC1 which leads to a deacetylation and subsequent stabilization of HIF-1α.

Candidate Homo sapiens genes, from OCR of the figure and alias matching: MTA1, NAA10, ACLY
